PRG4 (Homo sapiens): relations recorded in Comparative Toxicogenomics Database
This database curates links between chemicals and genes. Its gene-to-gene pairs are inferred by rule, often only because both genes are linked to the same chemical, so the cited papers may not show a direct effect.

PRG4 is affected by 2,3,7,8-tetrachlorodibenzodioxine [PMID 21296121]; Arsenic Trioxide [PMID 20458559]; CGP 52608 [PMID 28238834]; N(alpha)-methyl-L-tryptophan [PMID 31054353]; Rosiglitazone [PMID 25572481]; aflatoxin B1 [PMID 27153756, 30157460]; aristolochic acid A [PMID 33212167]; benzo[a]pyrene [PMID 27901495, 30453624]; berberine [PMID 26478571]; cadmium atom [PMID 24376830, 35301059]; copper(II) sulfate [PMID 19549813]; cyclosporin A [PMID 27989131]; doxorubicin [PMID 29803840]; paracetamol [PMID 29067470, 33387578]; perfluorooctane-1-sulfonic acid [PMID 32588087]; phenobarbital [PMID 19159669, 23091169]; valproic acid [PMID 29154799, 29427782].
PRG4 is in a complex with RORA.